MNXR149232: propionate CoA-transferase

Reaction: acetyl-CoA + (S)-lactate + 4 H(+) = acetate + lactoyl-CoA
Mass and charge balanced.
Compounds:
- acetyl-CoA (MNXM1104266; chebi:57288), C23H34N7O17P3S, charge -4, SMILES CC(=O)SCCNC(=O)CCNC(=O)[C@H](O)C(C)(C)COP(=O)([O-])OP(=O)([O-])OC[C@H]1O[C@@H](N2C=NC3=C2N=CN=C3N)[C@H](O)[C@@H]1OP(=O)([O-])[O-]
- (S)-lactate (MNXM1371363; chebi:16651), C3H5O3, charge -1, SMILES C[C@H](O)C(=O)[O-]
- H(+) (MNXM1; mnx:PROTON), H, charge 1, SMILES [H+]
- acetate (MNXM26; chebi:30089), C2H3O2, charge -1, SMILES CC(=O)[O-]
- lactoyl-CoA (MNXM726793; chebi:15529), C24H40N7O18P3S, charge 0, SMILES CC(O)C(=O)SCCNC(=O)CCNC(=O)[C@H](O)C(C)(C)COP(=O)(O)OP(=O)(O)OC[C@H]1O[C@@H](N2C=NC3=C2N=CN=C3N)[C@H](O)[C@@H]1OP(=O)(O)O
EC numbers: 2.8.3.1 (propionate CoA-transferase)

The same reaction in each source database:
- KEGG R05508: Lactoyl-CoA + Acetate <=> (S)-Lactate + Acetyl-CoA
